A mathematical model (cellular organisms)

Compartments: cell (size 1) GO:0005623

Species
- x1: initial 0.0562574
- x2: initial 0.768762
- x3: initial 4.23124
- y1: initial 10; fixed
- y2: initial 0; fixed
- y3: initial 0; fixed
- y4: initial 1; fixed
- y5: initial 1; fixed

Reactions
1. v1 (biochemical reaction): y1 + x2 <=> x1 + x3
   modifiers: y1, x2, x1, x3
   rate = e1 * (p1 * y1 * x2 - x1 * x3) / (1 + y1 + x2 + x1 + x3 + y1 * x2 + x1 * x3)
   with e1 = 1, p1 = 10
2. v2 (biochemical reaction): y4 + x3 <=> y5 + x2
   modifiers: y4, x3, y5, x2
   rate = e2 * (p2 * y4 * x3 - y5 * x2) / (1 + x3 + x2 + y4 + y5 + x3 * y4 + x2 * y5)
   with e2 = 1, p2 = 10
3. v3 (biochemical reaction): x1 <=> y2
   modifiers: x1, y2
   rate = e3 * (p3 * x1 - y2) / (1 + x1 + y2)
   with e3 = 1, p3 = 50
4. v4 (biochemical reaction): x1 <=> y3
   modifiers: x1, y3
   rate = e4 * (p4 * x1 - y3) / (1 + x1 + y3)
   with e4 = 1, p4 = 10

This is Smallbone2013 - Metabolic Control Analysis - Example 1 (BioModels BIOMD0000000454).

Organism: cellular organisms
Annotated as: GO:0051098

Smallbone2013 - Metabolic Control Analysis - Example 1
Metabolic control analysis (MCA) is a biochemical formalism, defining how variables, such as fluxes and concentrations, depend on network parameters. In this paper, owing to its limitations, it is shown with three example models (MODEL1305030000-2) that the algorithm with slight modification can be applied to all models.
This model is described in the article:
Metabolic Control Analysis: Rereading Reder
Kieran Smallbone
Quantitative Methods; Tue, 28 May 2013.
Abstract:
Metabolic control analysis is a biochemical formalism defined by Kacser and Burns in 1973, and given firm mathematical basis by Reder in 1988. The algorithm defined by Reder for calculating the control matrices is still used by software programs today, but is only valid for some biochemical models. We show that, with slight modification, the algorithm may be applied to all models.